Constitutive ß-Catenin Signaling by the Viral Chemokine Receptor US28
Constitutive ß-Catenin Signaling by the Viral Chemokine Receptor US28. Ellen V. Langemeijer, et al. PLoS One. 2012;7(11):e48935. PMC3493591, Figure 5

The left side of the model indicates components of the classic Wnt/Frizzled mediated activation of ß-catenin. In this pathway the disruption complex (Axin, APC) that enables GSK3ß- and Caseine kinase 1 (CK1)-mediated phosphorylation of ß-catenin leading to its degradation, is disrupted in a Dishevelled-mediated way upon Wnt binding to Frizzled/LRP. US28 activates ß-catenin signaling in a ligand-dependent and independent manner, involving respectively Gα12/13 and Gαq proteins and respective RhoGEFs, converging at RhoA/ROCK, resulting in increased Tcf-Lef transcriptional activation.

Candidate Homo sapiens genes, from OCR of the figure and alias matching: RHOA, GSK3B, CTNNB1, CCND1, APC
